Operon: ylaC
Organism: Escherichia coli K-12 MG1655
Source: RegulonDB 14.5
Location: 478781-479251, reverse strand
Promoter sequences: the transcription start is the capital letter

Genes in order:
1. ylaC (b0458): putative inner membrane protein

Transcription units:
- ylaC, from promoter ylaCp, start -37 from ylaC, sequence tatgcaaaattgtggtagatctgttacttcccctctactattcccacgttaaaatagggtGttccctggaaagttgcagat. Weak evidence.
